An enzyme

## Reaction
* (1) ATP + a [protein]-(L-amino acyl-L-serine) = ADP + phosphate + a [protein]-(S,S)-2-(C-substituted-aminomethyl)-4-acyl-2-oxazoline
* (2) ATP + a [protein]-(L-amino acyl-L-threonine) = ADP + phosphate + a [protein]-(S,S)-2-(C-substituted-aminomethyl)-4-acyl-5-methyl-2-oxazoline
* (3) ATP + a [protein]-(L-amino acyl-L-cysteine) = ADP + phosphate + a [protein]-(1S,4R)-2-(C-substituted-aminomethyl)-4-acyl-2-thiazoline

## Substrates
* ATP; [protein]-(L-amino acyl-L-serine); [protein]-(L-amino acyl-L-threonine); [protein]-(L-amino acyl-L-cysteine)

## Products
* ADP; phosphate; [protein]-(S,S)-2-(C-substituted-aminomethyl)-4-acyl-2-oxazoline; [protein]-(S,S)-2-(C-substituted-aminomethyl)-4-acyl-5-methyl-2-oxazoline; [protein]-(1S,4R)-2-(C-substituted-aminomethyl)-4-acyl-2-thiazoline

This enzyme is oxazoline synthase.
EC 6.2.2.2
Class: Ligases > Forming carbon-sulfur bonds > Amide-thiol ligases
Systematic name: [protein]-(L-amino acyl-L-serine) cyclodehydratase (2-oxazoline-forming)
Also called: cyanobactin heterocyclase; cyanobactin cyclodehydratase; patD (gene name); balhD (gene name); micD (gene name)

## Comment
* Requires Mg2+. The enzyme, which participates in the biosynthesis of ribosomal peptide natural products (RiPPs), converts L-cysteine, L-serine and L-threonine residues to thiazoline, oxazoline, and methyloxazoline rings, respectively. The enzyme requires two domains - a cyclodehydratase domain, known as a YcaO domain, and a substrate recognition domain (RRE domain) that controls the regiospecificity of the enzyme. The RRE domain can either be fused to the YcaO domain or occur as a separate protein; however both domains are required for activity. The enzyme can process multiple residues within the same substrate peptide, and all enzymes characterized so far follow a defined order, starting with the L-cysteine closest to the C-terminus. The reaction involves phosphorylation of the preceding ribosomal peptide backbone amide bond, forming ADP and a phosphorylated intermediate, followed by release of the phosphate group. In some cases the enzyme catalyses a side reaction in which the phosphorylated intermediate reacts with ADP to form AMP and diphosphate.

## Orthologs
* oxazoline/thiazoline synthase (patD, lynD, K24411)

## History
* EC 6.2.2.2 created 2020

## References
* McIntosh JA et al. Insights into heterocyclization from two highly similar enzymes. J Am Chem Soc 132:4089-91 (2010) PMID:20210311
* Melby JO et al. Selectivity, directionality, and promiscuity in peptide processing from a Bacillus sp. Al Hakam cyclodehydratase. J Am Chem Soc 134:5309-16 (2012) PMID:22401305
* Ge Y et al. Insights into the Mechanism of the Cyanobactin Heterocyclase Enzyme. Biochemistry 58:2125-2132 (2019) PMID:30912640
